TSEN34: pathway-derived functional interactions
Reactome functional interaction network. Organism: Homo sapiens.

- TSEN34 is functionally linked, without direction, to [same complex] CLP1, CPSF1, CPSF4, CSTF2, TSEN15, TSEN2, TSEN54.